Regulation of glycogen metabolic process enabled by gys1 Drer
GO-CAM causal activity model. Organism: Danio rerio.
Gene products: gys1

Activities:
1. activity of gys1 [mutant phenotype: PMID 38803914]
   is causally upstream of or within regulation of glucose metabolic process [mutant phenotype: PMID 38803914]
2. activity of gys1 [mutant phenotype: PMID 38803914]
   is causally upstream of or within regulation of glycogen metabolic process [mutant phenotype: PMID 38803914]